ribosome-associated protein
KEGG ortholog K14762
Symbol: yibL

## Genes in model organisms
- Escherichia coli K-12 MG1655: yibL
